Sphingolipid metabolism in Plasmodium knowlesi strain H
Subsystem of iAM_Pk459, a genome-scale metabolic model of Plasmodium knowlesi strain H. It holds 2 reactions and 2 genes.
The model file names no subsystems; reactions are grouped by the subsystem or pathway that their identifiers have in BiGG, VMH, KEGG or MetaCyc, so a group may be only a fragment of its pathway.

- H+ + Palmitoyl-CoA (n-C16:0CoA) + L-Serine => 3 Dehydrosphinganine + CO2 + CoA in the cytosol. Serine C palmitoyltransferase (EC 2.3.1.50), encoded by PKNH_1342400. Rhea 14761, 14763; KEGG R01281; MetaNetX MNXR104347.
- 3 Dehydrosphinganine + H+ + NADPH => NADP+ + Sphinganine in the cytosol. 3 Dehydrosphinganine reductase (EC 1.1.1.102), encoded by PKNH_0307600. Rhea 22641, 22640; KEGG R02978; MetaNetX MNXR94866.

Genes: PKNH_1342400, PKNH_0307600